diacylglycerolhomoserine (18:1(11Z)/18:1(9Z)) (cpd30254) in ModelSEED biochemistry

Formed in:
- S-Adenosyl-L-methionine + 1,2-Diacyl-sn-glycerol (1-(11Z)-octadecenoyl,2-(9Z)-octadecenoyl, 18:1(11Z)/18:1(9Z)) <=> H+ + 5-Methylthioadenosine + diacylglycerolhomoserine (18:1(11Z)/18:1(9Z)) (rxn34844)
Consumed in:
- 3 S-Adenosyl-L-methionine + diacylglycerolhomoserine (18:1(11Z)/18:1(9Z)) <=> 3 S-Adenosyl-homocysteine + 3 H+ + diacylglyceryl-N,N,N-trimethylhomoserine (18:1(11Z)/18:1(9Z)) (rxn35138)